7,4'-dihydroxyflavone
Mus musculus, Comparative Toxicogenomics Database, MeSH C000618353

Effects on cell and tissue processes:
- 7,4'-dihydroxyflavone inhibits the reaction [INS protein results in increased establishment of protein localization to plasma membrane], in 3T3-L1 Cells (PMID 30591588)
- 7,4'-dihydroxyflavone inhibits the reaction [[INS protein results in increased establishment of protein localization to plasma membrane] which affects the localization of SLC2A4 protein], in 3T3-L1 Cells (PMID 30591588)
